wybutosine biosynthesis

Source: MetaCyc pathway diagram

Processes:
1. SAM + guanine37 in tRNAPhe => an N1-methylguanine37 in tRNAPhe + SAH + H+
   catalysed by: YHR070W; PAB0505; PAB2272
2. pyruvate + an N1-methylguanine37 in tRNAPhe + SAM => 5'-deoxyadenosine + met + 4-demethylwyosine37 in tRNAPhe + CO2 + H2O
   catalysed by: PH1705; YPL207W
3. 4-demethylwyosine37 in tRNAPhe + SAM => S-methyl-5'-thioadenosine + H+ + 7-[(3S)-3-amino-3-carboxypropyl]-4-demethylwyosine37 in tRNAPhe
   catalysed by: PH0793; YML005W
4. SAM + 7-[(3S)-3-amino-3-carboxypropyl]-4-demethylwyosine37 in tRNAPhe => 7-[(3S)-(3-amino-3-carboxypropyl)]-wyosine37 in tRNAPhe + SAH + H+
   catalysed by: PAB2159; YGL050W; PAB0615
5. 7-[(3S)-(3-amino-3-carboxypropyl)]-wyosine37 in tRNAPhe + SAM => 7-[(3S)-4-methoxy-(3-amino-3-carboxypropyl)]-wyosine37 in tRNAPhe + SAH
   catalysed by: tRNA wybutosine-synthesizing protein 4
6. 7-[(3S)-4-methoxy-(3-amino-3-carboxypropyl)]-wyosine37 in tRNAPhe + SAM + CO2 => 2 H+ + SAH + wybutosine37 in tRNAPhe
   catalysed by: tRNA wybutosine-synthesizing protein 4

Identifier: PWY-7283
